Curated chemical-gene interactions, Comparative Toxicogenomics Database (part 2 of 2)
Organism: Mus musculus

- [bisphenol A co-treated with Diethylhexyl Phthalate co-treated with Dibutyl Phthalate co-treated with butylbenzyl phthalate co-treated with diethyl phthalate co-treated with the compound co-treated with diisodecyl phthalate co-treated with diisononyl phthalate] results in decreased expression of IL10 mRNA (PMID 35739755)
- [bisphenol A co-treated with Diethylhexyl Phthalate co-treated with Dibutyl Phthalate co-treated with butylbenzyl phthalate co-treated with diethyl phthalate co-treated with the compound co-treated with diisodecyl phthalate co-treated with diisononyl phthalate] results in decreased expression of IL13 mRNA (PMID 35739755)
- [bisphenol A co-treated with Diethylhexyl Phthalate co-treated with Dibutyl Phthalate co-treated with butylbenzyl phthalate co-treated with diethyl phthalate co-treated with the compound co-treated with diisodecyl phthalate co-treated with diisononyl phthalate] results in decreased expression of IL4 mRNA (PMID 35739755)
- [bisphenol A co-treated with Diethylhexyl Phthalate co-treated with Dibutyl Phthalate co-treated with butylbenzyl phthalate co-treated with diethyl phthalate co-treated with the compound co-treated with diisodecyl phthalate co-treated with diisononyl phthalate] results in increased expression of IL6 mRNA (PMID 35739755)
- [bisphenol A co-treated with Diethylhexyl Phthalate co-treated with Dibutyl Phthalate co-treated with butylbenzyl phthalate co-treated with diethyl phthalate co-treated with the compound co-treated with diisodecyl phthalate co-treated with diisononyl phthalate] results in increased expression of LDLR mRNA (PMID 35739755)
- [bisphenol A co-treated with Diethylhexyl Phthalate co-treated with diethyl phthalate co-treated with diisononyl phthalate co-treated with the compound co-treated with Dibutyl Phthalate co-treated with butylbenzyl phthalate co-treated with diisodecyl phthalate] results in increased secretion of LHB protein (PMID 37364641)
- [bisphenol A co-treated with Diethylhexyl Phthalate co-treated with Dibutyl Phthalate co-treated with butylbenzyl phthalate co-treated with diethyl phthalate co-treated with the compound co-treated with diisodecyl phthalate co-treated with diisononyl phthalate] results in increased expression of LSS mRNA (PMID 35739755)
- [bisphenol A co-treated with Diethylhexyl Phthalate co-treated with Dibutyl Phthalate co-treated with butylbenzyl phthalate co-treated with diethyl phthalate co-treated with the compound co-treated with diisodecyl phthalate co-treated with diisononyl phthalate] results in increased expression of MAPK1 protein (PMID 35739755)
- [bisphenol A co-treated with Diethylhexyl Phthalate co-treated with diethyl phthalate co-treated with diisononyl phthalate co-treated with the compound co-treated with Dibutyl Phthalate co-treated with butylbenzyl phthalate co-treated with diisodecyl phthalate] results in increased phosphorylation of MAPK1 protein (PMID 37364641)
- [bisphenol A co-treated with Diethylhexyl Phthalate co-treated with diethyl phthalate co-treated with diisononyl phthalate co-treated with the compound co-treated with Dibutyl Phthalate co-treated with butylbenzyl phthalate co-treated with diisodecyl phthalate] results in increased expression of MAPK14 protein (PMID 37364641)
- [bisphenol A co-treated with Diethylhexyl Phthalate co-treated with Dibutyl Phthalate co-treated with butylbenzyl phthalate co-treated with diethyl phthalate co-treated with the compound co-treated with diisodecyl phthalate co-treated with diisononyl phthalate] results in increased expression of MAPK3 protein (PMID 35739755)
- [bisphenol A co-treated with Diethylhexyl Phthalate co-treated with diethyl phthalate co-treated with diisononyl phthalate co-treated with the compound co-treated with Dibutyl Phthalate co-treated with butylbenzyl phthalate co-treated with diisodecyl phthalate] results in increased phosphorylation of MAPK3 protein (PMID 37364641)
- [bisphenol A co-treated with Diethylhexyl Phthalate co-treated with Dibutyl Phthalate co-treated with butylbenzyl phthalate co-treated with diethyl phthalate co-treated with the compound co-treated with diisodecyl phthalate co-treated with diisononyl phthalate] results in increased expression of MVD mRNA (PMID 35739755)
- [bisphenol A co-treated with Diethylhexyl Phthalate co-treated with Dibutyl Phthalate co-treated with butylbenzyl phthalate co-treated with diethyl phthalate co-treated with the compound co-treated with diisodecyl phthalate co-treated with diisononyl phthalate] results in increased expression of NCF1 mRNA (PMID 35739755)
- [bisphenol A co-treated with Diethylhexyl Phthalate co-treated with diethyl phthalate co-treated with diisononyl phthalate co-treated with the compound co-treated with Dibutyl Phthalate co-treated with butylbenzyl phthalate co-treated with diisodecyl phthalate] results in decreased expression of NFE2L2 mRNA (PMID 37364641)
- [bisphenol A co-treated with Diethylhexyl Phthalate co-treated with diethyl phthalate co-treated with diisononyl phthalate co-treated with the compound co-treated with Dibutyl Phthalate co-treated with butylbenzyl phthalate co-treated with diisodecyl phthalate] results in decreased expression of OCLN protein (PMID 37364641)
- [bisphenol A co-treated with Diethylhexyl Phthalate co-treated with Dibutyl Phthalate co-treated with butylbenzyl phthalate co-treated with diethyl phthalate co-treated with the compound co-treated with diisodecyl phthalate co-treated with diisononyl phthalate] results in increased expression of PCK1 mRNA (PMID 35739755)
- [bisphenol A co-treated with Diethylhexyl Phthalate co-treated with diethyl phthalate co-treated with diisononyl phthalate co-treated with the compound co-treated with Dibutyl Phthalate co-treated with butylbenzyl phthalate co-treated with diisodecyl phthalate] results in decreased expression of PDK3 mRNA (PMID 37364641)
- [bisphenol A co-treated with Diethylhexyl Phthalate co-treated with diethyl phthalate co-treated with diisononyl phthalate co-treated with the compound co-treated with Dibutyl Phthalate co-treated with butylbenzyl phthalate co-treated with diisodecyl phthalate] results in decreased expression of PDK4 mRNA (PMID 37364641)
- [bisphenol A co-treated with Diethylhexyl Phthalate co-treated with diethyl phthalate co-treated with diisononyl phthalate co-treated with the compound co-treated with Dibutyl Phthalate co-treated with butylbenzyl phthalate co-treated with diisodecyl phthalate] results in decreased expression of PFKP mRNA (PMID 37364641)
- [bisphenol A co-treated with Diethylhexyl Phthalate co-treated with diethyl phthalate co-treated with diisononyl phthalate co-treated with the compound co-treated with Dibutyl Phthalate co-treated with butylbenzyl phthalate co-treated with diisodecyl phthalate] results in decreased expression of PGAM1 mRNA (PMID 37364641)
- [bisphenol A co-treated with Diethylhexyl Phthalate co-treated with Dibutyl Phthalate co-treated with butylbenzyl phthalate co-treated with diethyl phthalate co-treated with the compound co-treated with diisodecyl phthalate co-treated with diisononyl phthalate] results in increased expression of PIK3R1 protein (PMID 35739755)
- [bisphenol A co-treated with Diethylhexyl Phthalate co-treated with diethyl phthalate co-treated with diisononyl phthalate co-treated with the compound co-treated with Dibutyl Phthalate co-treated with butylbenzyl phthalate co-treated with diisodecyl phthalate] results in increased expression of PIK3R1 protein (PMID 37364641)
- [bisphenol A co-treated with Diethylhexyl Phthalate co-treated with diethyl phthalate co-treated with diisononyl phthalate co-treated with the compound co-treated with Dibutyl Phthalate co-treated with butylbenzyl phthalate co-treated with diisodecyl phthalate] results in decreased expression of PTK2 protein (PMID 37364641)
- [bisphenol A co-treated with Diethylhexyl Phthalate co-treated with Dibutyl Phthalate co-treated with butylbenzyl phthalate co-treated with diethyl phthalate co-treated with the compound co-treated with diisodecyl phthalate co-treated with diisononyl phthalate] results in increased expression of SCD1 mRNA (PMID 35739755)
- [bisphenol A co-treated with Diethylhexyl Phthalate co-treated with diethyl phthalate co-treated with diisononyl phthalate co-treated with the compound co-treated with Dibutyl Phthalate co-treated with butylbenzyl phthalate co-treated with diisodecyl phthalate] results in decreased expression of SLC1A5 mRNA (PMID 37364641)
- [bisphenol A co-treated with Diethylhexyl Phthalate co-treated with diethyl phthalate co-treated with diisononyl phthalate co-treated with the compound co-treated with Dibutyl Phthalate co-treated with butylbenzyl phthalate co-treated with diisodecyl phthalate] results in decreased expression of SLC2A1 mRNA (PMID 37364641)
- [bisphenol A co-treated with Diethylhexyl Phthalate co-treated with Dibutyl Phthalate co-treated with butylbenzyl phthalate co-treated with diethyl phthalate co-treated with the compound co-treated with diisodecyl phthalate co-treated with diisononyl phthalate] results in increased expression of SLC2A2 mRNA (PMID 35739755)
- [bisphenol A co-treated with Diethylhexyl Phthalate co-treated with diethyl phthalate co-treated with diisononyl phthalate co-treated with the compound co-treated with Dibutyl Phthalate co-treated with butylbenzyl phthalate co-treated with diisodecyl phthalate] results in decreased expression of SLC2A3 protein (PMID 37364641)
- [bisphenol A co-treated with Diethylhexyl Phthalate co-treated with Dibutyl Phthalate co-treated with butylbenzyl phthalate co-treated with diethyl phthalate co-treated with the compound co-treated with diisodecyl phthalate co-treated with diisononyl phthalate] results in increased expression of SQLE mRNA (PMID 35739755)
- [bisphenol A co-treated with Diethylhexyl Phthalate co-treated with Dibutyl Phthalate co-treated with butylbenzyl phthalate co-treated with diethyl phthalate co-treated with the compound co-treated with diisodecyl phthalate co-treated with diisononyl phthalate] results in decreased expression of TGFB1 mRNA (PMID 35739755)
- [bisphenol A co-treated with Diethylhexyl Phthalate co-treated with diethyl phthalate co-treated with diisononyl phthalate co-treated with the compound co-treated with Dibutyl Phthalate co-treated with butylbenzyl phthalate co-treated with diisodecyl phthalate] results in decreased expression of TJP1 protein (PMID 37364641)
- [bisphenol A co-treated with Diethylhexyl Phthalate co-treated with Dibutyl Phthalate co-treated with butylbenzyl phthalate co-treated with diethyl phthalate co-treated with the compound co-treated with diisodecyl phthalate co-treated with diisononyl phthalate] results in increased expression of TNF mRNA (PMID 35739755)
- [bisphenol A co-treated with Diethylhexyl Phthalate co-treated with Dibutyl Phthalate co-treated with butylbenzyl phthalate co-treated with diethyl phthalate co-treated with the compound co-treated with diisodecyl phthalate co-treated with diisononyl phthalate] results in increased expression of TNF protein (PMID 35739755)
- [bisphenol A co-treated with Diethylhexyl Phthalate co-treated with diethyl phthalate co-treated with diisononyl phthalate co-treated with the compound co-treated with Dibutyl Phthalate co-treated with butylbenzyl phthalate co-treated with diisodecyl phthalate] results in increased expression of TNF protein (PMID 37364641)
- [bisphenol A co-treated with Diethylhexyl Phthalate co-treated with Dibutyl Phthalate co-treated with butylbenzyl phthalate co-treated with diethyl phthalate co-treated with the compound co-treated with diisodecyl phthalate co-treated with diisononyl phthalate] results in increased expression of and results in increased phosphorylation of TP53 protein (PMID 35739755)
- [bisphenol A co-treated with Diethylhexyl Phthalate co-treated with Dibutyl Phthalate co-treated with butylbenzyl phthalate co-treated with diethyl phthalate co-treated with the compound co-treated with diisodecyl phthalate co-treated with diisononyl phthalate] results in increased expression of TP53 mRNA (PMID 35739755)

Effects on cell and tissue processes:
- the compound results in increased bile acid biosynthetic process, in Liver (PMID 29128616)
- the compound results in increased cell population proliferation, in Hepatocytes, Cell Line (PMID 29128616)
- LY2109761 inhibits the reaction [the compound results in increased cell population proliferation], in Hepatocytes, Cell Line (PMID 29128616)
- [bisphenol A co-treated with Diethylhexyl Phthalate co-treated with Dibutyl Phthalate co-treated with butylbenzyl phthalate co-treated with diethyl phthalate co-treated with the compound co-treated with diisodecyl phthalate co-treated with diisononyl phthalate] results in decreased cholesterol homeostasis, in Liver (PMID 35739755)
- the compound results in increased glutathione biosynthetic process, in Liver (PMID 29128616)
- [bisphenol A co-treated with Diethylhexyl Phthalate co-treated with Dibutyl Phthalate co-treated with butylbenzyl phthalate co-treated with diethyl phthalate co-treated with the compound co-treated with diisodecyl phthalate co-treated with diisononyl phthalate] results in increased lipid import into cell, in Liver (PMID 35739755)
- [bisphenol A co-treated with Diethylhexyl Phthalate co-treated with Dibutyl Phthalate co-treated with butylbenzyl phthalate co-treated with diethyl phthalate co-treated with the compound co-treated with diisodecyl phthalate co-treated with diisononyl phthalate] results in increased negative regulation of cell population proliferation, in Liver, Hepatocytes (PMID 35739755)
- [bisphenol A co-treated with Diethylhexyl Phthalate co-treated with Dibutyl Phthalate co-treated with butylbenzyl phthalate co-treated with diethyl phthalate co-treated with the compound co-treated with diisodecyl phthalate co-treated with diisononyl phthalate] results in increased positive regulation of apoptotic process, in Liver (PMID 35739755)
- [bisphenol A co-treated with Diethylhexyl Phthalate co-treated with diethyl phthalate co-treated with diisononyl phthalate co-treated with the compound co-treated with Dibutyl Phthalate co-treated with butylbenzyl phthalate co-treated with diisodecyl phthalate] results in increased positive regulation of apoptotic process, in Testis (PMID 37364641)
- [bisphenol A co-treated with Diethylhexyl Phthalate co-treated with Dibutyl Phthalate co-treated with butylbenzyl phthalate co-treated with diethyl phthalate co-treated with the compound co-treated with diisodecyl phthalate co-treated with diisononyl phthalate] results in increased positive regulation of connective tissue replacement involved in inflammatory response wound healing, in Liver (PMID 35739755)
- [bisphenol A co-treated with Diethylhexyl Phthalate co-treated with diethyl phthalate co-treated with diisononyl phthalate co-treated with the compound co-treated with Dibutyl Phthalate co-treated with butylbenzyl phthalate co-treated with diisodecyl phthalate] results in increased positive regulation of estradiol secretion, in Blood, Serum (PMID 37364641)
- [bisphenol A co-treated with Diethylhexyl Phthalate co-treated with diethyl phthalate co-treated with diisononyl phthalate co-treated with the compound co-treated with Dibutyl Phthalate co-treated with butylbenzyl phthalate co-treated with diisodecyl phthalate] results in increased positive regulation of follicle-stimulating hormone secretion, in Blood, Serum (PMID 37364641)
- the compound results in increased positive regulation of peroxisome proliferator activated receptor signaling pathway, in Liver (PMID 26519955)
- [bisphenol A co-treated with Diethylhexyl Phthalate co-treated with Dibutyl Phthalate co-treated with butylbenzyl phthalate co-treated with diethyl phthalate co-treated with the compound co-treated with diisodecyl phthalate co-treated with diisononyl phthalate] results in increased positive regulation of response to oxidative stress, in Liver (PMID 35739755)
- [bisphenol A co-treated with Diethylhexyl Phthalate co-treated with diethyl phthalate co-treated with diisononyl phthalate co-treated with the compound co-treated with Dibutyl Phthalate co-treated with butylbenzyl phthalate co-treated with diisodecyl phthalate] results in increased positive regulation of testosterone secretion, in Blood, Serum (PMID 37364641)
- [bisphenol A co-treated with Diethylhexyl Phthalate co-treated with Dibutyl Phthalate co-treated with butylbenzyl phthalate co-treated with diethyl phthalate co-treated with the compound co-treated with diisodecyl phthalate co-treated with diisononyl phthalate] affects regulation of glucose metabolic process, in Blood, Serum (PMID 35739755)
- [bisphenol A co-treated with Diethylhexyl Phthalate co-treated with diethyl phthalate co-treated with diisononyl phthalate co-treated with the compound co-treated with Dibutyl Phthalate co-treated with butylbenzyl phthalate co-treated with diisodecyl phthalate] affects regulation of glucose metabolic process, in Blood, Serum (PMID 37364641)
- [bisphenol A co-treated with Diethylhexyl Phthalate co-treated with diethyl phthalate co-treated with diisononyl phthalate co-treated with the compound co-treated with Dibutyl Phthalate co-treated with butylbenzyl phthalate co-treated with diisodecyl phthalate] affects seminiferous tubule development, in Testis, Seminiferous Tubules (PMID 37364641)
- [bisphenol A co-treated with Diethylhexyl Phthalate co-treated with diethyl phthalate co-treated with diisononyl phthalate co-treated with the compound co-treated with Dibutyl Phthalate co-treated with butylbenzyl phthalate co-treated with diisodecyl phthalate] results in decreased spermatogenesis, in Testis, Spermatozoa (PMID 37364641)
- [bisphenol A co-treated with Diethylhexyl Phthalate co-treated with Dibutyl Phthalate co-treated with butylbenzyl phthalate co-treated with diethyl phthalate co-treated with the compound co-treated with diisodecyl phthalate co-treated with diisononyl phthalate] results in decreased triglyceride homeostasis, in Liver (PMID 35739755)

Compound: di-n-octyl phthalate (MeSH C010715)
